Category: Amino Acid-Polyamine-Organocation (APC)
Organism: Homo sapiens
Source: TCDB, family

Members (14):
1. SLC3A2, SLC7A1, SLC7A10, SLC7A11, SLC7A13, SLC7A14, SLC7A2, SLC7A3, SLC7A4, SLC7A5, SLC7A6, SLC7A7, SLC7A8, SLC7A9